A drug

[Properties]
  Formula: C4H9NO3
  Exact mass: 119.0582
  Mol weight: 119.12

[Efficacy]
  Brain metabolism enhancer

The drug described above: gamma-Amino-beta-hydroxybutyric acid (JAN)
KEGG drug D00174

[Comment]
  Same as: C03678

[Cross-references]
  CAS: 352-21-6
  PubChem: 7847242
  LigandBox: D00174
  NIKKAJI: J5.691J
